Pathway: phospholipid metabolism
Organism: Syntrophobacter fumaroxidans (strain DSM 10017 / MPOB)

Class: Lipid metabolism

Member: Phosphate acyltransferase, gene plsX (Sfum_1370), UniProt A0LI09, EC 2.3.1.274
  a fatty acyl-[ACP] + phosphate = an acyl phosphate + holo-[ACP] [RHEA:42292]
  Location: Cytoplasm
  Evidence for the pathway: by sequence model
